Data on one enzyme class from the literature (BRENDA) (part 4 of 4)
Reaction: pyridoxamine 5'-phosphate + H2O + O2 = pyridoxal 5'-phosphate + NH3 + H2O2
Substrates and products in Bacillus subtilis: at the Pdx1 active site, a pentose phosphate and triose phosphate sugar (i.e. ribose 5-phosphate and glyceraldehyde 3-phosphate) are combined along with ammonia to form pyridoxal [Raschle 2009]
Function in Bacillus subtilis: physiological function (a glutamine amidotransferase consisting of the synthase Pdx1 and its glutaminase partner, Pdx2, form a complex that directly synthesizes pyridoxal from ribose 5-phosphate, glyceraldehyde 3-phosphate, and glutamine. The protein complex displays an ornate architecture consisting of 24 subunits, two hexameric rings of 12 Pdx1 subunits to which 12 Pdx2 subunits attach, with the glutaminase and synthase active sites remote from each other) [Raschle 2009]; physiological function (fluorescence spectrophotometry is used to demonstrate that the Pdx1 C-terminus is indispensable for pyridoxal synthase activity and mediates intersubunit cross-talk within the enzyme complex. The C-terminus can act as a flexible lid, bridging as well as shielding the active site of an adjacent protomer in Pdx1. Ribose 5-phosphate binding triggers strong cooperativity in Pdx1, and the affinity for this substrate is substantially enhanced upon interaction with the Michaelis complex of Pdx2 and glutamine) [Raschle 2009]
Variants in Bacillus subtilis: DELTA273-294 (a deletion mutant lacking the C-terminal 22 amino acids shows that the C-terminus is essential for enzymatic activity) [Raschle 2009]; DELTAW294 (a deletion mutant in which only the C-terminal tryptophan is deleted, displays activity similar to the wild type protein for chromophore and pyridoxal formation) [Raschle 2009]
Molecular weight in Bacillus subtilis: 31480 Da (ESI-mass spectrometry) [Raschle 2009]
pH optimum in Bacillus subtilis: 7.5 (assay at) [Raschle 2009]
Temperature optimum in Bacillus subtilis: 23 °C (assay at) [Raschle 2009]
Cloning in Bacillus subtilis: expressed in Escherichia coli [Raschle 2009]
Natural substrates and products in Mus musculus: mutations in the PNPO gene encoding pyridox(am)ine 5'-phosphate oxidase cause neonatal epileptic encephalopathy [Mills 2005]; pyridoxamine 5'-phosphate + FMN + H2O + 2 H+ -> pyridoxal 5'-phosphate + FMNH2 + NH3 [Mills 2005]; pyridoxine 5'-phosphate + FMN -> pyridoxal 5'-phosphate + FMNH2 [Mills 2005]
Cofactors in Mus musculus: FMN [Mills 2005]
Variants in Mus musculus: E50K (mutant shows activity similar to the wild-type enzyme) [Mills 2005]; DNA sequence determination of PNPO homozygous missense, splice site and stop codon mutations involved in neonatal epileptic encephalopathy, phenotypes overview [Mills 2005]; R229W (70% reduced activity compared to the wild-type enzyme, DNA sequence determination of PNPO homozygous missense, splice site and stop codon mutations involved in neonatal epileptic encephalopathy, phenotype overview) [Mills 2005]
Cloning in Mus musculus: gene PNPO, DNA and amino acid sequence determination and analysis, expression of wild-type PNPO and mutant R229W in CHO cells [Mills 2005]
Natural substrates and products in Vigna mungo: pyridoxamine 5'-phosphate + H2O + O2 -> pyridoxal 5'-phosphate + NH3 + H2O2 (may be the regulatory enzyme in the final step of pyridoxal 5'-phosphate biosynthesis) [Tsuge 1986]
Substrates and products in Vigna mungo: pyridoxamine 5'-phosphate + H2O + O2 -> pyridoxal 5'-phosphate + NH3 + H2O2 [Tsuge 1986]
Specific activity in Vigna mungo: 0.0000013 µmol/min/mg (pyridoxine 5'-phosphate activity in seedlings) [Tsuge 1986]
Source tissue in Vigna mungo: callus [Tsuge 1986]; plant [Tsuge 1986]; seedling [Tsuge 1986]
Natural substrates and products in Mycobacterium marinum: pyridoxamine 5'-phosphate + H2O + O2 -> pyridoxal 5'-phosphate + NH3 + H2O2 [Ankisettypalli 2016]; pyridoxine 5'-phosphate + O2 -> pyridoxal 5'-phosphate + H2O2 [Ankisettypalli 2016]
Purification in Mycobacterium marinum: HisTrap nickel-affinity column chromatography and Superdex 200 gel filtration [Ankisettypalli 2016]
Natural substrates and products in Mycolicibacterium smegmatis: pyridoxamine 5'-phosphate + H2O + O2 -> pyridoxal 5'-phosphate + NH3 + H2O2 [Ankisettypalli 2016]; pyridoxine 5'-phosphate + O2 -> pyridoxal 5'-phosphate + H2O2 [Ankisettypalli 2016]
Purification in Mycolicibacterium smegmatis: HisTrap nickel-affinity column chromatography and Superdex 200 gel filtration [Ankisettypalli 2016]
Natural substrates and products in Avena sativa: pyridoxamine 5'-phosphate + H2O + O2 -> pyridoxal 5'-phosphate + NH3 + H2O2 (may be the regulatory enzyme in the final step of pyridoxal 5'-phosphate biosynthesis) [Tsuge 1986]
Substrates and products in Avena sativa: pyridoxamine 5'-phosphate + H2O + O2 -> pyridoxal 5'-phosphate + NH3 + H2O2 [Tsuge 1986]
Specific activity in Avena sativa: 0.000084 µmol/min/mg (pyridoxine 5'-phosphate activity in seedlings) [Tsuge 1986]
Source tissue in Avena sativa: plant [Tsuge 1986]; seedling [Tsuge 1986]
Natural substrates and products in Brassica juncea: pyridoxamine 5'-phosphate + H2O + O2 -> pyridoxal 5'-phosphate + NH3 + H2O2 (may be the regulatory enzyme in the final step of pyridoxal 5'-phosphate biosynthesis) [Tsuge 1986]
Substrates and products in Brassica juncea: pyridoxamine 5'-phosphate + H2O + O2 -> pyridoxal 5'-phosphate + NH3 + H2O2 [Tsuge 1986]
Specific activity in Brassica juncea: 0.0000745 µmol/min/mg (pyridoxine 5'-phosphate activity in extracts of seedlings) [Tsuge 1986]
Source tissue in Brassica juncea: plant [Tsuge 1986]; seedling [Tsuge 1986]
Natural substrates and products in Brassica rapa: pyridoxamine 5'-phosphate + H2O + O2 -> pyridoxal 5'-phosphate + NH3 + H2O2 (may be the regulatory enzyme in the final step of pyridoxal 5'-phosphate biosynthesis) [Tsuge 1986]
Substrates and products in Brassica rapa: pyridoxamine 5'-phosphate + H2O + O2 -> pyridoxal 5'-phosphate + NH3 + H2O2 [Tsuge 1986]
Specific activity in Brassica rapa: 0.000035 µmol/min/mg (pyridoxine 5'-phosphate activity in extracts of seedlings) [Tsuge 1986]
Source tissue in Brassica rapa: plant [Tsuge 1986]; seedling [Tsuge 1986]
Natural substrates and products in Glebionis coronaria: pyridoxamine 5'-phosphate + H2O + O2 -> pyridoxal 5'-phosphate + NH3 + H2O2 (may be the regulatory enzyme in the final step of pyridoxal 5'-phosphate biosynthesis) [Tsuge 1986]
Substrates and products in Glebionis coronaria: pyridoxamine 5'-phosphate + H2O + O2 -> pyridoxal 5'-phosphate + NH3 + H2O2 [Tsuge 1986]
Specific activity in Glebionis coronaria: 0.0000013 µmol/min/mg (pyridoxine 5'-phosphate activity in seedlings) [Tsuge 1986]
Source tissue in Glebionis coronaria: plant [Tsuge 1986]; seedling [Tsuge 1986]
Natural substrates and products in Glycine max: pyridoxamine 5'-phosphate + H2O + O2 -> pyridoxal 5'-phosphate + NH3 + H2O2 (may be the regulatory enzyme in the final step of pyridoxal 5'-phosphate biosynthesis) [Tsuge 1986]
Substrates and products in Glycine max: pyridoxamine 5'-phosphate + H2O + O2 -> pyridoxal 5'-phosphate + NH3 + H2O2 [Tsuge 1986]
Specific activity in Glycine max: 0.000012 µmol/min/mg (pyridoxine 5'-phosphate activity in seedlings) [Tsuge 1986]
Source tissue in Glycine max: callus [Tsuge 1986]; plant [Tsuge 1986]
Natural substrates and products in Lactuca sativa: pyridoxamine 5'-phosphate + H2O + O2 -> pyridoxal 5'-phosphate + NH3 + H2O2 (may be the regulatory enzyme in the final step of pyridoxal 5'-phosphate biosynthesis) [Tsuge 1986]
Substrates and products in Lactuca sativa: pyridoxamine 5'-phosphate + H2O + O2 -> pyridoxal 5'-phosphate + NH3 + H2O2 [Tsuge 1986]
Specific activity in Lactuca sativa: 0.000001 µmol/min/mg (pyridoxine 5'-phosphate activity in seedlings) [Tsuge 1986]
Source tissue in Lactuca sativa: plant [Tsuge 1986]; seedling [Tsuge 1986]
Natural substrates and products in Medicago sativa: pyridoxamine 5'-phosphate + H2O + O2 -> pyridoxal 5'-phosphate + NH3 + H2O2 (may be the regulatory enzyme in the final step of pyridoxal 5'-phosphate biosynthesis) [Tsuge 1986]
Substrates and products in Medicago sativa: pyridoxamine 5'-phosphate + H2O + O2 -> pyridoxal 5'-phosphate + NH3 + H2O2 [Tsuge 1986]
Specific activity in Medicago sativa: 0.0000015 µmol/min/mg (pyridoxine 5'-phosphate activity in seedlings) [Tsuge 1986]
Source tissue in Medicago sativa: plant [Tsuge 1986]; seedling [Tsuge 1986]
Natural substrates and products in Oryza sativa: pyridoxamine 5'-phosphate + H2O + O2 -> pyridoxal 5'-phosphate + NH3 + H2O2 (may be the regulatory enzyme in the final step of pyridoxal 5'-phosphate biosynthesis) [Tsuge 1986]
Substrates and products in Oryza sativa: pyridoxamine 5'-phosphate + H2O + O2 -> pyridoxal 5'-phosphate + NH3 + H2O2 [Tsuge 1986]
Specific activity in Oryza sativa: 0.000073 µmol/min/mg (pyridoxine 5'-phosphate activity in seedlings) [Tsuge 1986]
Source tissue in Oryza sativa: plant [Tsuge 1986]; seedling [Tsuge 1986]
Natural substrates and products in Raphanus sativus: pyridoxamine 5'-phosphate + H2O + O2 -> pyridoxal 5'-phosphate + NH3 + H2O2 (may be the regulatory enzyme in the final step of pyridoxal 5'-phosphate biosynthesis) [Tsuge 1986]
Substrates and products in Raphanus sativus: pyridoxamine 5'-phosphate + H2O + O2 -> pyridoxal 5'-phosphate + NH3 + H2O2 [Tsuge 1986]
Specific activity in Raphanus sativus: 0.0000178 µmol/min/mg (pyridoxine 5'-phosphate activity in root extracts) [Tsuge 1986]; 0.0000366 µmol/min/mg (pyridoxine 5'-phosphate activity in mabikina extracts) [Tsuge 1986]
Source tissue in Raphanus sativus: plant [Tsuge 1986]
Natural substrates and products in Vigna radiata var. radiata: pyridoxamine 5'-phosphate + H2O + O2 -> pyridoxal 5'-phosphate + NH3 + H2O2 (may be the regulatory enzyme in the final step of pyridoxal 5'-phosphate biosynthesis) [Tsuge 1986]
Substrates and products in Vigna radiata var. radiata: pyridoxamine 5'-phosphate + H2O + O2 -> pyridoxal 5'-phosphate + NH3 + H2O2 [Tsuge 1986]
Specific activity in Vigna radiata var. radiata: 0.00000062 µmol/min/mg (pyridoxine 5'-phosphate activity in seedlings) [Tsuge 1986]
Source tissue in Vigna radiata var. radiata: callus [Tsuge 1986]; plant [Tsuge 1986]
Natural substrates and products in Daucus carota: pyridoxamine 5'-phosphate + H2O + O2 -> pyridoxal 5'-phosphate + NH3 + H2O2 (may be the regulatory enzyme in the final step of pyridoxal 5'-phosphate biosynthesis) [Tsuge 1986]
Substrates and products in Daucus carota: pyridoxamine 5'-phosphate + H2O + O2 -> pyridoxal 5'-phosphate + NH3 + H2O2 [Tsuge 1986]
Specific activity in Daucus carota: 0.0000012 µmol/min/mg (pyridoxine 5'-phosphate activity in root extracts) [Tsuge 1986]
Source tissue in Daucus carota: plant [Tsuge 1986]
Natural substrates and products in Spinacia oleracea: pyridoxamine 5'-phosphate + H2O + O2 -> pyridoxal 5'-phosphate + NH3 + H2O2 (may be the regulatory enzyme in the final step of pyridoxal 5'-phosphate biosynthesis) [Tsuge 1986]
Substrates and products in Spinacia oleracea: pyridoxamine 5'-phosphate + H2O + O2 -> pyridoxal 5'-phosphate + NH3 + H2O2 [Tsuge 1986]
Specific activity in Spinacia oleracea: 0.000019 µmol/min/mg (pyridoxine 5'-phosphate activity in leaf extracts) [Tsuge 1986]
Source tissue in Spinacia oleracea: plant [Tsuge 1986]
Natural substrates and products in Mycobacterium tuberculosis H37Rv: the enzyme does not recognize pyridoxamine 5'-phosphate as substrate [Mashalidis 2011]; pyridoxine 5'-phosphate + H2O + O2 -> pyridoxal 5'-phosphate + H2O2 [Mashalidis 2011]; pyridoxamine 5'-phosphate + H2O + O2 -> pyridoxal 5'-phosphate + NH3 + H2O2 [Ankisettypalli 2016]; pyridoxine 5'-phosphate + O2 -> pyridoxal 5'-phosphate + H2O2 [Ankisettypalli 2016]
Substrates and products in Agrobacterium tumefaciens: pyridoxamine 5'-phosphate + H2O + O2 -> pyridoxal 5'-phosphate + NH3 + H2O2 [Pflug 1983]
Specific activity in Agrobacterium tumefaciens: 0.000068 µmol/min/mg (activity in crude extracts) [Pflug 1983]
Substrates and products in Chloridazon-degrading bacterium: pyridoxamine 5'-phosphate + H2O + O2 -> pyridoxal 5'-phosphate + NH3 + H2O2 [Pflug 1983]
Specific activity in Chloridazon-degrading bacterium: 0.000025 µmol/min/mg (activity in crude extracts) [Pflug 1983]
Substrates and products in Deinococcus radiodurans: pyridoxamine 5'-phosphate + H2O + O2 -> pyridoxal 5'-phosphate + NH3 + H2O2 [Pflug 1983]
Specific activity in Deinococcus radiodurans: 0.00008 µmol/min/mg (activity in crude extracts) [Pflug 1983]
Substrates and products in Flavobacterium sp.: pyridoxamine 5'-phosphate + H2O + O2 -> pyridoxal 5'-phosphate + NH3 + H2O2 [Pflug 1983]
Specific activity in Flavobacterium sp.: 0.00004 µmol/min/mg (activity in crude extracts) [Pflug 1983]
Substrates and products in Proteus mirabilis: pyridoxamine 5'-phosphate + H2O + O2 -> pyridoxal 5'-phosphate + NH3 + H2O2 [Pflug 1983]
Specific activity in Proteus mirabilis: 0.000073 µmol/min/mg (activity in crude extracts) [Pflug 1983]
Substrates and products in Pseudomonas chlororaphis subsp. aureofaciens: pyridoxamine 5'-phosphate + H2O + O2 -> pyridoxal 5'-phosphate + NH3 + H2O2 [Pflug 1983]
Specific activity in Pseudomonas chlororaphis subsp. aureofaciens: 0.0005 µmol/min/mg (activity in crude extracts) [Pflug 1983]
Substrates and products in Pseudomonas fluorescens: pyridoxamine 5'-phosphate + H2O + O2 -> pyridoxal 5'-phosphate + NH3 + H2O2 [Pflug 1983]
Specific activity in Pseudomonas fluorescens: 0.0007 µmol/min/mg (activity in crude extracts) [Pflug 1983]
Substrates and products in Pseudomonas putida: pyridoxamine 5'-phosphate + H2O + O2 -> pyridoxal 5'-phosphate + NH3 + H2O2 [Pflug 1983]
Specific activity in Pseudomonas putida: 0.000667 µmol/min/mg (activity in crude extracts) [Pflug 1983]
Substrates and products in Pseudomonas sp.: pyridoxamine 5'-phosphate + H2O + O2 -> pyridoxal 5'-phosphate + NH3 + H2O2 [Pflug 1983]
Specific activity in Pseudomonas sp.: 0.000717 µmol/min/mg (activity in crude extracts, cells grown on minimal medium) [Pflug 1983]
Substrates and products in Rhodospirillum rubrum: pyridoxamine 5'-phosphate + H2O + O2 -> pyridoxal 5'-phosphate + NH3 + H2O2 [Pflug 1983]
Specific activity in Rhodospirillum rubrum: 0.000022 µmol/min/mg (activity in crude extracts) [Pflug 1983]
Substrates and products in Salmonella enterica subsp. enterica serovar Typhimurium: pyridoxamine 5'-phosphate + H2O + O2 -> pyridoxal 5'-phosphate + NH3 + H2O2 [Pflug 1983]
Specific activity in Salmonella enterica subsp. enterica serovar Typhimurium: 0.000042 µmol/min/mg (activity in crude extracts) [Pflug 1983]
Substrates and products in Serratia marcescens: pyridoxamine 5'-phosphate + H2O + O2 -> pyridoxal 5'-phosphate + NH3 + H2O2 [Pflug 1983]
Specific activity in Serratia marcescens: 0.000065 µmol/min/mg (activity in crude extracts) [Pflug 1983]
Substrates and products in Xanthomonas sp.: pyridoxamine 5'-phosphate + H2O + O2 -> pyridoxal 5'-phosphate + NH3 + H2O2 [Pflug 1983]
Specific activity in Xanthomonas sp.: 0.000085 µmol/min/mg (activity in crude extracts) [Pflug 1983]
Natural substrates and products in Mycolicibacterium smegmatis mc(2)155 / ATCC 700084: pyridoxamine 5'-phosphate + H2O + O2 -> pyridoxal 5'-phosphate + NH3 + H2O2 [Ankisettypalli 2016]; pyridoxine 5'-phosphate + O2 -> pyridoxal 5'-phosphate + H2O2 [Ankisettypalli 2016]
Natural substrates and products in Saccharomyces cerevisiae BY4741: pyridoxamine 5'-phosphate + H2O + O2 -> pyridoxal 5'-phosphate + NH3 + H2O2 [Domitrovic 2015]
Substrates and products in Saccharomyces cerevisiae BY4741: Ylr456w and Ypr172w do not react with pyridoxine 5'-phosphate [Domitrovic 2015]
Substrates and products in Flavobacterium sp. CB6: pyridoxamine 5'-phosphate + H2O + O2 -> pyridoxal 5'-phosphate + NH3 + H2O2 [Pflug 1983]
Substrates and products in Pseudomonas sp. CBS 4: pyridoxamine 5'-phosphate + H2O + O2 -> pyridoxal 5'-phosphate + NH3 + H2O2 [Pflug 1983]
Natural substrates and products in Escherichia coli K12: pyridoxine 5'-phosphate + O2 -> pyridoxal 5'-phosphate + H2O2 [Barile 2021]

Enzyme: EC 1.4.3.5: pyridoxal 5'-phosphate synthase.
Protein in Bacillus subtilis: studied in [Raschle 2009]
Names used in Bacillus subtilis: Pdx1 [Raschle 2009]; pyridoxal 5'-phosphate synthase [Raschle 2009]
Protein in Mus musculus: gene PNPO [Mills 2005]
Names used in Mus musculus: PNPO [Mills 2005]; pyridox(am)ine 5'-phosphate oxidase [Mills 2005]
Protein in Vigna mungo: studied in [Tsuge 1986]
Protein in Mycobacterium marinum: pdxH (B2HF83) [Ankisettypalli 2016]
Names used in Mycobacterium marinum: PdxH [Ankisettypalli 2016]; PNPOx [Ankisettypalli 2016]; pyridoxine/pyridoxamine 5'-phosphate oxidase [Ankisettypalli 2016]
Protein in Mycolicibacterium smegmatis: pdxH (A0R420) [Ankisettypalli 2016]
Names used in Mycolicibacterium smegmatis: PdxH [Ankisettypalli 2016]; PNPOx [Ankisettypalli 2016]; pyridoxine/pyridoxamine 5'-phosphate oxidase [Ankisettypalli 2016]
Protein in Avena sativa: studied in [Tsuge 1986]
Protein in Brassica juncea: studied in [Tsuge 1986]
Protein in Brassica rapa: studied in [Tsuge 1986]
Protein in Glebionis coronaria: studied in [Tsuge 1986]
Protein in Glycine max: studied in [Tsuge 1986]
Protein in Lactuca sativa: studied in [Tsuge 1986]
Protein in Medicago sativa: studied in [Tsuge 1986]
Protein in Oryza sativa: studied in [Tsuge 1986]
Protein in Raphanus sativus: Japanese radish [Tsuge 1986]
Protein in Vigna radiata var. radiata: studied in [Tsuge 1986]
Protein in Daucus carota: studied in [Tsuge 1986]
Protein in Spinacia oleracea: studied in [Tsuge 1986]
Protein in Mycobacterium tuberculosis H37Rv: studied in [Mashalidis 2011, Ankisettypalli 2016]
Protein in Agrobacterium tumefaciens: studied in [Pflug 1983]
Protein in Chloridazon-degrading bacterium: studied in [Pflug 1983]
Protein in Deinococcus radiodurans: studied in [Pflug 1983]
Protein in Flavobacterium sp.: CB6 [Pflug 1983]
Protein in Proteus mirabilis: studied in [Pflug 1983]
Protein in Pseudomonas chlororaphis subsp. aureofaciens: studied in [Pflug 1983]
Protein in Pseudomonas fluorescens: studied in [Pflug 1983]
Protein in Pseudomonas putida: studied in [Pflug 1983]
Protein in Pseudomonas sp.: CBS 4 [Pflug 1983]
Protein in Rhodospirillum rubrum: studied in [Pflug 1983]
Protein in Salmonella enterica subsp. enterica serovar Typhimurium: studied in [Pflug 1983]
Protein in Serratia marcescens: studied in [Pflug 1983]
Protein in Xanthomonas sp.: studied in [Pflug 1983]
Protein in Mycolicibacterium smegmatis mc(2)155 / ATCC 700084: pdxH (A0R420) [Ankisettypalli 2016]
Protein in Saccharomyces cerevisiae BY4741: studied in [Domitrovic 2015]
Protein in Flavobacterium sp. CB6: CB6 [Pflug 1983]
Protein in Pseudomonas sp. CBS 4: CBS 4 [Pflug 1983]
Protein in Escherichia coli K12: pdxH (P0AFI7) [Barile 2021]
Protein in no activity in Arthrobacter globiformis / no activity in Bacillus cereus / no activity in Bacillus circulans / no activity in Bacillus pasteurii / no activity in Bacillus polymyxa / no activity in Bacillus subtilis / no activity in Micrococcus luteus: studied in [Pflug 1983]
Protein in no activity in Arthrobacter sp. / no activity in Arthrobacter sp. SuC 3: SuC 3 [Pflug 1983]
Protein in no activity in Nocardia sp. / no activity in Nocardia sp. CBS 2: CBS 2 [Pflug 1983]
Protein in Mycobacterium tuberculosis Rv2074: studied in [Biswal 2006]

References:
[Tsuge 1986] Tsuge, H.; Iwamoto, A.; Yamamoto, I.; Miyata, H.; Hattori, K.; Ohashi, K. Distribution of pyridoxaminephosphate oxidase activity in various plants and calluses (1986), Agric. Biol. Chem., 50, 289-296.
[Pflug 1983] Pflug, W.; Lingens, F. Occurrence of pydixaminephosphate oxidase and pyridoxal kinase in Gram-negative and Gram-positive bacteria (1983), Hoppe-Seyler's Z. Physiol. Chem., 364, 1627-1630.
[Biswal 2006] Biswal, B.K.; Au, K.; Cherney, M.M.; Garen, C.; James, M.N. The molecular structure of Rv2074, a probable pyridoxine 5'-phosphate oxidase from Mycobacterium tuberculosis, at 1.6 angstroms resolution (2006), Acta Crystallogr. Sect. F, 62, 735-742.
[Mills 2005] Mills, P.B.; Surtees, R.A.; Champion, M.P.; Beesley, C.E.; Dalton, N.; Scambler, P.J.; Heales, S.J.; Briddon, A.; Scheimberg, I.; Hoffmann, G.F.; Zschocke, J.; Clayton, P.T. Neonatal epileptic encephalopathy caused by mutations in the PNPO gene encoding pyridox(am)ine 5'-phosphate oxidase (2005), Hum. Mol. Genet., 14, 1077-1086.
[Raschle 2009] Raschle, T.; Speziga, D.; Kress, W.; Moccand, C.; Gehrig, P.; Amrhein, N.; Weber-Ban, E.; Fitzpatrick, T.B. Intersubunit cross-talk in pyridoxal 5-phosphate synthase, coordinated by the C terminus of the synthase subunit (2009), J. Biol. Chem., 284, 7706-7718.
[Mashalidis 2011] Mashalidis, E.H.; Mukherjee, T.; Sled?, P.; Matak-Vinkovi?, D.; Boshoff, H.; Abell, C.; Barry, C.E. Rv2607 from Mycobacterium tuberculosis is a pyridoxine 5-phosphate oxidase with unusual substrate specificity (2011), PLoS ONE, 6, e27643.
[Ankisettypalli 2016] Ankisettypalli, K.; Cheng, J.J.; Baker, E.N.; Bashiri, G. PdxH proteins of Mycobacteria are typical members of the classical pyridoxine/pyridoxamine 5-phosphate oxidase family (2016), FEBS Lett., 590, 453-460 .
[Domitrovic 2015] Domitrovic, T.; Raymundo, D.P.; da Silva, T.F.; Palhano, F.L. Experimental evidence for a revision in the annotation of putative pyridoxamine 5-phosphate oxidases P(N/M)P from fungi (2015), PLoS ONE, 10, e0136761 .
[Barile 2021] Barile, A.; Battista, T.; Fiorillo, A.; di Salvo, M.; Malatesta, F.; Tramonti, A.; Ilari, A.; Contestabile, R. Identification and characterization of the pyridoxal 5-phosphate allosteric site in Escherichia coli pyridoxine 5-phosphate oxidase (2021), J. Biol. Chem., 296, 100795 .